EC 1.1.1.437: 5-dehydrofumagillol 5-reductase (BRENDA)
Reaction: fumagillol + NADP+ = 5-dehydrofumagillol + NADPH + H+
Class: Oxidoreductases > Acting on the CH-OH group of donors > With NAD+ or NADP+ as acceptor
Synonyms: af490, Fma-KR